Dual targeting of TIGIT and VISTA in non-small-cell lung cancer immunotherapy
Dual targeting of TIGIT and VISTA in non-small-cell lung cancer immunotherapy. Alaa A. A. Aljabali, et al. EXCLI J. 2025;24(NA). PMC12521746, F3

Immunoregulatory pathways involving TIGIT and VISTA checkpoints in tumor immunotherapy. This figure illustrates the molecular interactions between the TIGIT and VISTA immune checkpoints and their roles in modulating antitumor immune response. Panel A shows the TIGIT-CD155-DNAM 1 axis in non-small cell lung cancer (NSCLC) cells, where TIGIT engagement dampens PI3K signaling, resulting in CD8+ T cell exhaustion in NSCLC. Panel B depicts the VISTA-PSGL-1 pathway, in which VISTA on myeloid-derived suppressor cells (MDSCs) suppresses TCR signaling in exhausted anti-VISTA CD8+ T cells. Panel C highlights the synergy between TIGIT and VISTA, where VISTA acts on myeloid-derived suppressor cells (MDSCs) and tumor-associated macrophages, thereby promoting anti-VISTA activity. Panel D illustrates the concept of dual checkpoint inhibition, where the combined targeting of TIGIT and VISTA leads to the reactivation of exhausted CD8+ T cells within the tumor microenvironment, thereby enhancing antitumor immunity

Possible Homo sapiens genes, matched automatically to the figure's text: VSIR, PVR, TIGIT, CD8A, CD8B, PIK3CA, PIK3CB, PIK3CD, PIK3CG, PIK3R3, PIK3R4, PIK3R5, PIK3R6, PIK3R1, PIK3R2, TRA, TRB, TRD, TRG
